# Abscisic aldehyde <=> Abscisic alcohol
KEGG reaction R06958

## Equation
Abscisic aldehyde <=> Abscisic alcohol

## Compounds
* Abscisic aldehyde (C13455, C15H20O3)
* Abscisic alcohol (C13456, C15H22O3)

## Substrate-product pairs
* Abscisic aldehyde / Abscisic alcohol (RC00649)

## Pathways
* Carotenoid biosynthesis (map00906)
